Tetrahydrofolate interconversion in Escherichia coli (strain SE11)

Class: One-carbon metabolism

Member: Bifunctional protein FolD, gene folD (ECSE_0554), UniProt B6I0H4, EC 1.5.1.5, 3.5.4.9
  (6R)-5,10-methylene-5,6,7,8-tetrahydrofolate + NADP(+) = (6R)-5,10-methenyltetrahydrofolate + NADPH [RHEA:22812]
  (6R)-5,10-methenyltetrahydrofolate + H2O = (6R)-10-formyltetrahydrofolate + H(+) [RHEA:23700]
  Evidence for the pathway: by sequence model
Member: Serine hydroxymethyltransferase, gene glyA (ECSE_2838), UniProt B6I5C4, EC 2.1.2.1
  (6R)-5,10-methylene-5,6,7,8-tetrahydrofolate + glycine + H2O = (6S)-5,6,7,8-tetrahydrofolate + L-serine [RHEA:15481]
  Cofactors: pyridoxal 5'-phosphate
  Location: Cytoplasm
  Function: Catalyzes the reversible interconversion of serine and glycine with tetrahydrofolate (THF) serving as the one-carbon carrier. This reaction serves as the major source of one-carbon groups required for the biosynthesis of purines, thymidylate, methionine, and other important biomolecules. Also exhibits THF-independent aldolase activity toward beta-hydroxyamino acids, producing glycine and aldehydes, via a retro-aldol mechanism.
  Evidence for the pathway: by sequence model
